Aminoacyl-tRNA biosynthesis in an organism that the file does not name
Subsystem of OptFlux repository model iAL1006, a genome-scale metabolic model of an organism that the file does not name. It holds 30 reactions and 36 genes.

1. L-tryptophan -tRNA(Trp) ligase (AMP-forming), EC 6.1.1.2
   transfer RNA + L-tryptophan_C11H12N2O2 + ATP_C10H16N5O13P3 -> L-tryptophanyl-tRNA(Trp) + AMP_C10H14N5O7P + diphosphate_H4O7P2  (cytosol)
   Genes: Pc20g05510

2. L-tryptophan:tRNA(Trp) ligase (AMP-forming), EC 6.1.1.2
   transfer RNA + ATP_C10H16N5O13P3 + L-tryptophan_C11H12N2O2 -> diphosphate_H4O7P2 + L-tryptophanyl-tRNA(Trp) + AMP_C10H14N5O7P  (mitochondria)
   Genes: Pc12g04630

3. L-phenylalanine:tRNA(Ala) ligase (AMP-forming), EC 6.1.1.20
   transfer RNA + L-phenylalanine_C9H11NO2 + ATP_C10H16N5O13P3 -> AMP_C10H14N5O7P + L-phenylalanyl-tRNA(Phe) + diphosphate_H4O7P2  (cytosol)
   Genes: Pc12g07420 and Pc18g05340

4. L-valine:tRNAVal ligase (AMP-forming), EC 6.1.1.9
   transfer RNA + L-valine_C5H11NO2 + ATP_C10H16N5O13P3 -> AMP_C10H14N5O7P + L-valyl-tRNA(Val) + diphosphate_H4O7P2  (cytosol)
   Genes: Pc20g09480

5. L-isoleucine:tRNA(Ile) ligase (AMP-forming), EC 6.1.1.5
   transfer RNA + ATP_C10H16N5O13P3 + L-isoleucine_C6H13NO2 -> diphosphate_H4O7P2 + L-isoleucyl-tRNA(Ile) + AMP_C10H14N5O7P  (mitochondria)
   Genes: Pc21g13710

6. L-isoleucine:tRNA(Ile) ligase (AMP-forming), EC 6.1.1.5
   transfer RNA + L-isoleucine_C6H13NO2 + ATP_C10H16N5O13P3 -> AMP_C10H14N5O7P + L-isoleucyl-tRNA(Ile) + diphosphate_H4O7P2  (cytosol)
   Genes: Pc16g12120

7. L-histidine:tRNA(His) ligase (AMP-forming), EC 6.1.1.21
   transfer RNA + ATP_C10H16N5O13P3 + L-histidine_C6H9N3O2 -> AMP_C10H14N5O7P + L-histidyl-tRNA(His) + diphosphate_H4O7P2  (cytosol)
   Genes: Pc22g02880

8. L-methionine:tRNAMet ligase (AMP-forming), EC 6.1.1.10
   L-methionine_C5H11NO2S + transfer RNA + ATP_C10H16N5O13P3 -> diphosphate_H4O7P2 + AMP_C10H14N5O7P + L-methionyl-tRNA(Met)  (mitochondria)
   Genes: Pc13g07310

9. L-methionine:tRNAMet ligase (AMP-forming), EC 6.1.1.10
   transfer RNA + L-methionine_C5H11NO2S + ATP_C10H16N5O13P3 -> AMP_C10H14N5O7P + diphosphate_H4O7P2 + L-methionyl-tRNA(Met)  (cytosol)
   Genes: Pc13g07310

10. L-lysine:tRNALys ligase (AMP-forming), EC 6.1.1.6
   transfer RNA + L-lysine_C6H14N2O2 + ATP_C10H16N5O13P3 -> AMP_C10H14N5O7P + L-lysyl-tRNA(Lys) + diphosphate_H4O7P2  (cytosol)
   Genes: Pc12g09250 or Pc16g09340

11. L-leucine:tRNA(Leu) ligase (AMP-forming), EC 6.1.1.4
   transfer RNA + L-leucine_C6H13NO2 + ATP_C10H16N5O13P3 -> L-leucyl-tRNA(Leu) + AMP_C10H14N5O7P + diphosphate_H4O7P2  (cytosol)
   Genes: Pc22g02510 or Pc12g04280

12. L-tyrosine:tRNA(Tyr) ligase (AMP-forming), EC 6.1.1.1
   transfer RNA + ATP_C10H16N5O13P3 + L-tyrosine_C9H11NO3 -> diphosphate_H4O7P2 + AMP_C10H14N5O7P + L-tyrosyl-tRNA(Tyr)  (mitochondria)
   Genes: Pc13g07980

13. L-tyrosine:tRNA(Tyr) ligase (AMP-forming), EC 6.1.1.1
   transfer RNA + ATP_C10H16N5O13P3 + L-tyrosine_C9H11NO3 -> L-tyrosyl-tRNA(Tyr) + AMP_C10H14N5O7P + diphosphate_H4O7P2  (cytosol)
   Genes: Pc21g18870

14. glycine:tRNA(Gly) ligase (AMP-forming), EC 6.1.1.14
   transfer RNA + glycine_C2H5NO2 + ATP_C10H16N5O13P3 -> AMP_C10H14N5O7P + glycyl-tRNA(Gly) + diphosphate_H4O7P2  (cytosol)
   Genes: Pc20g01010

15. L-threonine:tRNA(Thr) ligase (AMP-forming), EC 6.1.1.3
   L-threonine_C4H9NO3 + transfer RNA + ATP_C10H16N5O13P3 -> L-threonyl-tRNA(Thr) + diphosphate_H4O7P2 + AMP_C10H14N5O7P  (mitochondria)
   Genes: Pc21g23230

16. L-threonine:tRNA(Thr) ligase (AMP-forming), EC 6.1.1.3
   transfer RNA + ATP_C10H16N5O13P3 + L-threonine_C4H9NO3 -> AMP_C10H14N5O7P + L-threonyl-tRNA(Thr) + diphosphate_H4O7P2  (cytosol)
   Genes: Pc22g03830

17. L-glutamate:tRNA(Glu) ligase (AMP-forming), EC 6.1.1.17
   transfer RNA + L-glutamate_C5H9NO4 + ATP_C10H16N5O13P3 -> AMP_C10H14N5O7P + L-glutamyl-tRNA(Glu) + diphosphate_H4O7P2  (cytosol)
   Genes: Pc21g15760

18. L-glutamine:tRNA(Gln) ligase (AMP-forming), EC 6.1.1.18
   transfer RNA + ATP_C10H16N5O13P3 + L-glutamine_C5H10N2O3 -> AMP_C10H14N5O7P + L-glutaminyl-tRNA(Gln) + diphosphate_H4O7P2  (cytosol)
   Genes: Pc13g02680

19. L-glutamine:tRNA(Gln) ligase (AMP-forming), EC 6.1.1.18
   transfer RNA + L-glutamine_C5H10N2O3 + ATP_C10H16N5O13P3 -> diphosphate_H4O7P2 + L-glutaminyl-tRNA(Gln) + AMP_C10H14N5O7P  (mitochondria)
   Genes: Pc13g09720

20. L-serine:tRNA(Ser) ligase (AMP-forming), EC 6.1.1.11
   transfer RNA + L-serine_C3H7NO3 + ATP_C10H16N5O13P3 -> AMP_C10H14N5O7P + L-seryl-tRNA(Ser) + diphosphate_H4O7P2  (cytosol)
   Genes: Pc13g09170 or Pc20g00490

21. L-proline:tRNA(Pro) ligase (AMP-forming), EC 6.1.1.15
   transfer RNA + ATP_C10H16N5O13P3 + L-proline_C5H9NO2 -> AMP_C10H14N5O7P + L-prolyl-tRNA(Pro) + diphosphate_H4O7P2  (cytosol)
   Genes: Pc21g02050 or Pc16g07440

22. L-cysteine:tRNA(Cys) ligase (AMP-forming), EC 6.1.1.16
   transfer RNA + ATP_C10H16N5O13P3 + L-cysteine_C3H7NO2S -> AMP_C10H14N5O7P + L-cysteinyl-tRNA(Cys) + diphosphate_H4O7P2  (cytosol)
   Genes: Pc22g14160

23. L-glutamate:tRNA(Glu) ligase (AMP-forming), EC 6.1.1.17
   transfer RNA + ATP_C10H16N5O13P3 + L-glutamate_C5H9NO4 -> L-glutamyl-tRNA(Glu) + diphosphate_H4O7P2 + AMP_C10H14N5O7P  (mitochondria)
   Genes: Pc21g01750

24. glutamate 5-kinase, EC 2.7.2.11
   L-glutamate_C5H9NO4 + ATP_C10H16N5O13P3 -> D-alpha-glutamyl phosphate_C5H10NO7P + ADP_C10H15N5O10P2  (cytosol)
   Genes: Pc13g05350

25. L-arginine:tRNA(Arg) ligase (AMP-forming), EC 6.1.1.19
   transfer RNA + ATP_C10H16N5O13P3 + L-arginine_C6H14N4O2 -> AMP_C10H14N5O7P + L-arginyl-tRNA(Arg) + diphosphate_H4O7P2  (cytosol)
   Genes: Pc12g12720

26. L-asparagine:tRNA(Asn) ligase (AMP-forming), EC 6.1.1.22
   transfer RNA + ATP_C10H16N5O13P3 + L-asparagine_C4H8N2O3 -> diphosphate_H4O7P2 + L-asparaginyl-tRNA(Asn) + AMP_C10H14N5O7P  (mitochondria)
   Genes: Pc12g15910

27. L-asparagine:tRNA(Asn) ligase (AMP-forming), EC 6.1.1.22
   transfer RNA + L-asparagine_C4H8N2O3 + ATP_C10H16N5O13P3 -> AMP_C10H14N5O7P + L-asparaginyl-tRNA(Asn) + diphosphate_H4O7P2  (cytosol)
   Genes: Pc22g08870

28. L-aspartate:tRNA(Asp) ligase (AMP-forming), EC 6.1.1.12
   transfer RNA + L-aspartate_C4H7NO4 + ATP_C10H16N5O13P3 -> AMP_C10H14N5O7P + diphosphate_H4O7P2 + L-aspartyl-tRNA(Asp)  (cytosol)
   Genes: Pc12g16540 or Pc18g00060

29. L-aspartate:tRNA(Asp) ligase (AMP-forming), EC 6.1.1.12
   transfer RNA + ATP_C10H16N5O13P3 + L-aspartate_C4H7NO4 -> diphosphate_H4O7P2 + L-aspartyl-tRNA(Asp) + AMP_C10H14N5O7P  (mitochondria)
   Genes: Pc22g21630 or Pc13g08090

30. L-alanine:tRNA(Ala) ligase (AMP-forming), EC 6.1.1.7
   transfer RNA + L-alanine_C3H7NO2 + ATP_C10H16N5O13P3 -> AMP_C10H14N5O7P + L-alanyl-tRNA(Ala) + diphosphate_H4O7P2  (cytosol)
   Genes: Pc22g10240